MNXR175259: ATP:acylglycerol 3-phosphotransferase

Reaction: ATP (MNXM3) + CPD-504 (MNXM733611) = ADP (MNXM40333) + ACYL-SN-GLYCEROL-3P (MNXM491067)
Not balanced or not checked.
Compounds:
- ATP (MNXM3; chebi:30616), C10H12N5O13P3, charge -4, SMILES NC1=NC=NC2=C1N=CN2[C@@H]1O[C@H](COP(=O)([O-])OP(=O)([O-])OP(=O)([O-])[O-])[C@@H](O)[C@H]1O
- CPD-504 (MNXM733611; seedM:cpd24552), C4H7O4*, charge 0, SMILES [*]C(=O)OCC(O)CO
- ADP (MNXM40333; chebi:456216), C10H12N5O10P2, charge -3, SMILES NC1=NC=NC2=C1N=CN2[C@@H]1O[C@H](COP(=O)([O-])OP(=O)([O-])[O-])[C@@H](O)[C@H]1O
- ACYL-SN-GLYCEROL-3P (MNXM491067; seedM:cpd22235), C4H6O7P*, charge -2, SMILES [*]C(=O)OC[C@@H](O)COP(=O)([O-])[O-]
EC numbers: 2.7.1.94 (acylglycerol kinase)

The same reaction in each source database:
- ModelSEED rxn19065 (ATP:acylglycerol 3-phosphotransferase; ACYLGLYCEROL-KINASE-RXN.c; MGK; acylglycerol kinase; monoacylglycerol kinase; monoacylglycerol kinase (phosphorylating); monoglyceride kinase; monoglyceride phosphokinase; sn-2-monoacylglycerol kinase): ATP + CPD-504 = ADP + H+ + ACYL-SN-GLYCEROL-3P
